# probable transcriptional regulator (PA0436)

Organism: Pseudomonas aeruginosa PAO1
Location: Cytoplasmic
General function: negative regulation of transcription, DNA-templated
Specific function: DNA binding

## Gene Ontology
Function: DNA binding
Process: negative regulation of transcription, DNA-templated